Argininosuccinate lyase (ARG4, YHR018C, UniProt P04076); also called ASAL, Arginosuccinase

Organism: Saccharomyces cerevisiae S288C
EC: 4.3.2.1
General function: Involved in argininosuccinate lyase activity
Specific function: 2-(N(omega)-L-arginino)succinate = fumarate + L-arginine

Pathways:
Alanine, aspartate and glutamate metabolism (ec00250); Arginine and proline metabolism (ec00330)

Reactions:
Argininosuccinic acid => Fumaric acid + L-Arginine

Metabolites:
Argininosuccinic acid; Fumaric acid; L-Arginine; (N(omega)-L-arginino)succinic acid

Gene Ontology:
Function: carbon-nitrogen lyase activity; amidine-lyase activity; argininosuccinate lyase activity; catalytic activity; lyase activity
Process: arginine biosynthetic process; arginine biosynthetic process via ornithine; metabolic process; cellular metabolic process; cellular amino acid and derivative metabolic process; cellular amino acid metabolic process; glutamine family amino acid metabolic process; arginine metabolic process

References:
PMID 6386606, PMID 8091229, PMID 17322287, PMID 3889658, PMID 14562106, PMID 17563356, PMID 18407956